RHEA:48000: renalase

Enzyme classification: EC 1.6.3.5, renalase
Equation: 1,6-dihydro-beta-NADP + O2 + H(+) = H2O2 + NADP(+)
Left side:
- 1,6-dihydro-beta-NADP [6-hydro-β-NADP(4−)]: CHEBI:88139; formula C21H26N7O17P3, charge -4; SMILES NC(=O)C1=CN([C@@H]2O[C@H](COP(=O)([O-])OP(=O)([O-])OC[C@H]3O[C@@H](n4cnc5c(N)ncnc54)[C@H](OP(=O)([O-])[O-])[C@@H]3O)[C@@H](O)[C@H]2O)CC=C1
- O2 [dioxygen]: CHEBI:15379; formula O2, charge 0; SMILES O=O
- H(+) [hydron]: CHEBI:15378; formula H, charge 1; SMILES [H+]
Right side:
- H2O2 [hydrogen peroxide]: CHEBI:16240; formula H2O2, charge 0; SMILES OO
- NADP(+) [NADP(3−)]: CHEBI:58349; formula C21H25N7O17P3, charge -3; SMILES NC(=O)c1ccc[n+]([C@@H]2O[C@H](COP(=O)([O-])OP(=O)([O-])OC[C@H]3O[C@@H](n4cnc5c(N)ncnc54)[C@H](OP(=O)([O-])[O-])[C@@H]3O)[C@@H](O)[C@H]2O)c1
Reaction SMILES (left to right): NC(=O)C1=CN([C@@H]2O[C@H](COP(=O)([O-])OP(=O)([O-])OC[C@H]3O[C@@H](N4C=NC5=C4N=CN=C5N)[C@H](OP(=O)([O-])[O-])[C@@H]3O)[C@@H](O)[C@H]2O)CC=C1.O=O.[H+]>>[H]OO[H].NC(=O)C1=CC=C[N+]([C@@H]2O[C@H](COP(=O)([O-])OP(=O)([O-])OC[C@H]3O[C@@H](N4C=NC5=C4N=CN=C5N)[C@H](OP(=O)([O-])[O-])[C@@H]3O)[C@@H](O)[C@H]2O)=C1
Status: approved, chemically balanced.
Cross-references: MetaCyc RXN-16773

Enzymes curated in Swiss-Prot (5 proteins, 5 organisms):
- Homo sapiens (Human): RNLS, Renalase (Q5VYX0; experimental; PMID:23964689, PMID:25531177)
- Pseudomonas savastanoi pv. phaseolicola (strain 1448A / Race 6) (Pseudomonas syringae pv. phaseolicola (strain 1448A / Race 6)): PSPPH_1014, Renalase (Q48MT7; experimental; PMID:26016690)
- Mus musculus (Mouse): Rnls, Renalase (A7RDN6; by similarity)
- Pseudomonas syringae pv. tomato (strain ATCC BAA-871 / DC3000): PSPTO_1126, Renalase (Q888A4; by similarity)
- Rattus norvegicus (Rat): Rnls, Renalase (Q5U2W9; by similarity)

Literature: PMID:26016690, PMID:25531177, PMID:23964689
